(Gal)4 (GlcNAc)6 (LFuc)2 (Man)3
KEGG glycan G11197

Properties:
  Mass: 2664.5
  Composition: (Gal)4 (GlcNAc)6 (LFuc)2 (Man)3

Cross-references:
  GlyTouCan: G91452ZH
  JCGGDB: JCGG-STR015438

References:
  Oda Y et al. A new fungal lectin recognizing alpha(1-6)-linked fucose in the N-glycan. J Biol Chem 278:32439-47 (2003) PMID:12788923
